Candidate Homo sapiens genes, from OCR of the figure and alias matching: NKILA, HNRNPL, CCL2

Caption: a ∣ NKILA inactivates the nuclear factor-κB (NF-κB) pathway in breast cancer cells, and NKILA downregulation leads to decreased metastatic potential. In tumour-infiltrating T lymphocytes, NKILA leads to sensitization to activation-induced ceLL death. b ∣ CamK-A activates NF-κB in response to microenvironmental hypoxia, leading to activation of IL-6/IL-8 and VEGF, which increase macrophage recruitment and angiogenesis. c ∣ LNMAT1 activates CCL2 and CCL2-dependent macrophage recruitment in bladder cancer metastasis. hnRNPL, heterogeneous nuclear ribonucleoprotein L.
Paper: Long noncoding RNAs in cancer metastasis. S. John Liu, et al. Nat Rev Cancer. ;21(7):446-460. PMC8288800, F6
Pathway figure: Long noncoding RNAs and tumour microenvironment
